Reaction: Undecaprenyl phosphate + UDP-N-acetylmuramoyl-L-alanyl-D-glutamyl-L-lysyl-glycyl-D-alanine <-> UMP + Undecaprenyl-diphospho-N-acetylmuramoyl-L-alanyl-D-glutamyl-L-lysyl-glycyl-D-alanine (SABIO-RK)

Staphylococcus aureus: phospho-N-acetylmuramoyl-pentapeptide-transferase (EC 2.7.8.13), mraY (Q5HGP9). Source: On the specificity of phospho-N-acetylmuramyl-pentapeptide translocase. The peptide subunit of uridine diphosphate-N-actylmuramyl-pentapeptide (PMID 4208473).
  - Undecaprenyl phosphate + UDP-N-acetylmuramoyl-L-alanyl-D-glutamyl-L-lysyl-glycyl-D-alanine => UMP + Undecaprenyl-diphospho-N-acetylmuramoyl-L-alanyl-D-glutamyl-L-lysyl-glycyl-D-alanine; rate law Michaelis-Menten; pH 7.8, 25 °C; Vmax 1.483e-12 mol/s, concentration(UDP-N-acetylmuramoyl-L-alanyl-D-glutamyl-L-lysyl-glycyl-D-alanine) 1e-05 to 0.0006 M, Km(UDP-N-acetylmuramoyl-L-alanyl-D-glutamyl-L-lysyl-glycyl-D-alanine) 0.00044 M